T-LGL Survival Network 2011 (SBML model, repository sybila/biodivine-boolean-models) (part 3 of 3)

Publication: PMID 22102804

The blood cancer T cell large granular lymphocyte (T-LGL) leukemia is a chronic disease characterized by a clonal proliferation of cytotoxic T cells. As no curative therapy is yet known for this disease, identification of potential therapeutic targets is of immense importance. In this paper, we perform a comprehensive dynamical and structural analysis of a network model of this disease. By employing a network reduction technique, we identify the stationary states (fixed points) of the system, representing normal and diseased (T-LGL) behavior, and analyze their precursor states (basins of attraction) using an asynchronous Boolean dynamic framework. This analysis identifies the T-LGL states of 54 components of the network, out of which 36 (67%) are corroborated by previous experimental evidence and the rest are novel predictions. We further test and validate one of these newly identified states experimentally. Specifically, we verify the prediction that the node SMAD is over-active in leukemic T-LGL by demonstrating the predominant phosphorylation of the SMAD family members Smad2 and Smad3. Our systematic perturbation analysis using dynamical and structural methods leads to the identification of 19 potential therapeutic targets, 68% of which are corroborated by experimental evidence. The novel therapeutic targets provide valuable guidance for wet-bench experiments. In addition, we successfully identify two new candidates for engineering long-lived T cells necessary for the delivery of virus and cancer vaccines. Overall, this study provides a bird's-eye-view of the avenues available for identification of therapeutic targets for similar diseases through perturbation of the underlying signal transduction network.

- Caspase: level 1 if S_23 = 1 and S_31 = 1 and not (S_35 = 1 or S_55 = 1) or S_10 = 1 and S_31 = 1 and not (S_35 = 1 or S_55 = 1) or S_32 = 1 and not (S_35 = 1); otherwise 0
   inputs: DISC (activates), BID (activates), GZMB (activates), Apoptosis (inhibits), TRADD (activates), IAP (inhibits)
   BID in conjunction with either TRADD or GZMB positively regulates Caspase [1, 2, 6, 7, 8, 9, 10]. DISC positively regulates Caspase [1, 2, 10]. IAP negatively regulates Caspase [1, 3, 4, 5, 10]. Apoptosis negatively regulates Caspase.
- SMAD: level 1 if S_4 = 1 and not (S_35 = 1); otherwise 0
   inputs: Apoptosis (inhibits), GPCR (activates)
   GPCR positively regulates SMAD [1, 2, 3].
- NFKB: level 1 if S_24 = 1 and not (S_35 = 1) or S_17 = 1 and not (S_35 = 1) or S_47 = 1 and S_23 = 1 and S_55 = 1 and not (S_35 = 1); otherwise 0
   inputs: TPL2 (activates), PI3K (activates), FLIP (activates), Apoptosis (inhibits), TRADD (activates), IAP (activates)
   PI3K positively regulates NFKB [1, 3]. TPL2 positively regulates NFKB [1, 3]. FLIP in conjunction with TRADD and IAP positively regulates NFKB [1, 2, 3].Apoptosis negatively regulates NFKB.
- TRADD: level 1 if S_27 = 1 and not (S_58 = 1 or S_35 = 1 or S_55 = 1); otherwise 0
   inputs: A20 (inhibits), TNF (activates), Apoptosis (inhibits), IAP (inhibits)
   TNF positively regulates TRADD [1, 4]]. A20 directly inhibits TRADD [1, 3, 4]. IAP directly inhibits TRADD [1, 2, 4]. Apoptosis negatively regulates TRADD.
- PI3K: level 1 if S_44 = 1 and not (S_35 = 1) or S_19 = 1 and not (S_35 = 1); otherwise 0
   inputs: RAS (activates), Apoptosis (inhibits), PDGFR (activates)
   RAS or PDGFR independently positively regulate PI3K [1, 2, 3, 4].Apoptosis negatively regulates PI3K.
- SOCS: level 1 if S_39 = 1 and not (S_41 = 1 or S_15 = 1 or S_35 = 1); otherwise 0
   inputs: IL2 (inhibits), Apoptosis (inhibits), IL15 (inhibits), JAK (activates)
   JAK positively regulates SOCS [1, 2, 3]. IL15 negatively regulates SOCS [1, 3]. IL2 negatively regulates SOCS [1, 3]Apoptosis negatively regulates SOCS.
- Fas: level 1 if S_46 = 1 and S_18 = 1 and not (S_40 = 1 or S_35 = 1); otherwise 0
   inputs: FasL (activates), sFas (inhibits), FasT (activates), Apoptosis (inhibits)
   FasT in conjunction with FasL positively regulates FAS [1, 2, 4]. sFAS negatively regulates Fas [1, 3, 4]. Apoptosis negatively regulates Fas.
- TNF: level 1 if S_22 = 1 and not (S_35 = 1); otherwise 0
   inputs: Apoptosis (inhibits), NFKB (activates)
   NFKB positively regulates TNF [1, 2, 3]. Apoptosis negatively regulates TNF.
- TCR: level 1 if S_37 = 1 and not (S_35 = 1 or S_8 = 1); otherwise 0
   inputs: Stimuli (activates), Apoptosis (inhibits), CTLA4 (inhibits)
   Stimuli positively regulates TCR [1, 2, 4]. CTLA4 and Apoptosis negatively regulate TCR [1, 3, 4].
- SPHK1: level 1 if S_44 = 1 and not (S_35 = 1); otherwise 0
   inputs: Apoptosis (inhibits), PDGFR (activates)
   PDGFR positively regulates SPHK1 [1, 2, 3, 4]. Apoptosis negatively regulates SPHK1.
- LCK: level 1 if S_42 = 1 and not (S_35 = 1) or S_56 = 1 and not (S_35 = 1 or S_38 = 1) or S_28 = 1 and not (S_35 = 1 or S_38 = 1); otherwise 0
   inputs: IL2RB (activates), CD45 (activates), Apoptosis (inhibits), ZAP70 (inhibits), TCR (activates)
   CD45 activates LCK [1, 2, 5, 8]. IL2RB activates LCK [1, 7, 8]. TCR activates LCK [1, 2, 4, 5, 6, 8]. ZAP70 negatively regulates LCK [1, 8]Apoptosis negatively regulates LCK.
- BID: level 1 if S_10 = 1 and not (S_43 = 1 or S_35 = 1 or S_14 = 1) or S_20 = 1 and not (S_43 = 1 or S_35 = 1 or S_14 = 1); otherwise 0
   inputs: Caspase (activates), GZMB (activates), Apoptosis (inhibits), BclxL (inhibits), MCL1 (inhibits)
   Caspase positively regulates BID [1, 3, 4, 8]. GZMB positively regulates BID [1, 2, 5, 6, 8]. Bclxl negatively regulates BID [1, 8]. MCL1 negatively regulates BID [1, 7, 8]. Apoptosis negatively regulates BID.
- DISC: level 1 if S_46 = 1 and (S_26 = 1 and not (S_47 = 1) or S_11 = 1 or S_41 = 1 and S_26 = 1) and not (S_35 = 1); otherwise 0
   inputs: FasT (activates), Ceramide (activates), IL2 (activates), FLIP (inhibits), Apoptosis (inhibits), Fas (activates)
   Ceramide positively regulates DISC [1, 6]. FasT in conjunction with either Fas or IL2 activates DISC [1, 2, 3, 4, 6]. FLIP negative regulates DISC [1, 5, 6].Apoptosis negatively regulates DISC [1].
- GAP: level 1 if S_44 = 1 and S_33 = 1 and not (S_41 = 1 or S_35 = 1 or S_15 = 1) or S_19 = 1 and not (S_41 = 1 or S_35 = 1 or S_15 = 1); otherwise 0
   inputs: IL2 (inhibits), RAS (activates), Apoptosis (inhibits), PDGFR (activates), GAP (activates), IL15 (inhibits)
   RAS positively regulates GAP [1, 2, 4]. GAP in conjunction with PDGFR positively regulate GAP [1, 3, 4]. Apoptosis negatively regulates GAP [1, 4]. IL15 negatively regulates GAP [1, 4]. IL2 negatively regulates GAP [1, 4].
- Cytoskeleton_signaling: level 1 if S_51 = 1 and not (S_35 = 1); otherwise 0
   inputs: FYN (activates), Apoptosis (inhibits)
   FYN positively regulates Cytoskeleton_signaling [1, 2].Apoptosis negatively regulates Cytoskeleton_signaling.
- Apoptosis: level 1 if S_35 = 1 or S_20 = 1; otherwise 0
   inputs: Caspase (activates), Apoptosis (activates)
   Apoptosis positively regulates Apoptosis [1, 2]. Caspase positively regulates Apoptosis [1, 2]
- ERK: level 1 if S_1 = 1 and S_24 = 1 and not (S_35 = 1); otherwise 0
   inputs: MEK (activates), PI3K (activates), Apoptosis (inhibits)
   MEK in conjunction with PI3K positively regulates Erk [1, 2, 3, 4].Apoptosis negatively regulates Erk.
- ZAP70: level 1 if S_30 = 1 and not (S_51 = 1 or S_35 = 1); otherwise 0
   inputs: FYN (inhibits), Apoptosis (inhibits), LCK (activates)
   LCK positively regulates ZAP70 [1, 2, 3, 4]. FYN negatively regulates ZAP70 [1, 4]. Apoptosis negatively regulates ZAP70.
- JAK: level 1 if S_45 = 1 and not (S_42 = 1 or S_35 = 1 or S_25 = 1) or S_2 = 1 and not (S_42 = 1 or S_35 = 1 or S_25 = 1) or S_6 = 1 and not (S_42 = 1 or S_35 = 1 or S_25 = 1) or S_56 = 1 and not (S_42 = 1 or S_35 = 1 or S_25 = 1); otherwise 0
   inputs: IL2RB (activates), IL2RA (activates), CD45 (inhibits), IFNG (activates), Apoptosis (inhibits), RANTES (activates), SOCS (inhibits)
   IFNG positively regulates JAK [1, 2, 8]. IL2RA positively regulates JAK [1, 3, 4, 8]. IL2RB positively regulates JAK [1, 6, 8]. RANTES positively regulates JAK [1, 7, 8]. CD45 negatively regulates JAK [1, 5, 8]. SOCS negatively regulates JAK [1, 8].Apoptosis negatively regulates JAK.
- sFas: level 1 if S_46 = 1 and S_7 = 1 and not (S_35 = 1); otherwise 0
   inputs: FasT (activates), S1P (activates), Apoptosis (inhibits)
   FasT in conjunction with S1P positively regulates sFas [1, 2]. Apoptosis negatively regulates sFas.
- IL2: level 1 if S_22 = 1 and not (S_35 = 1 or S_57 = 1) or S_13 = 1 and not (S_35 = 1 or S_57 = 1) or S_5 = 1 and not (S_35 = 1 or S_57 = 1); otherwise 0
   inputs: NFAT (activates), STAT3 (activates), Apoptosis (inhibits), NFKB (activates), TBET (inhibits)
   STAT3 positively regulates IL2 [1, 6]. NFAT positively regulates IL2 [1, 3, 6]. NFKB positively regulates IL2 [1, 3, 4, 5, 6]. TBET and Apoptosis negatively regulates IL2 [1, 2, 6].
- BclxL: level 1 if S_13 = 1 and not (S_35 = 1 or S_32 = 1 or S_31 = 1 or S_10 = 1) or S_22 = 1 and not (S_35 = 1 or S_32 = 1 or S_31 = 1 or S_10 = 1); otherwise 0
   inputs: DISC (inhibits), STAT3 (activates), BID (inhibits), GZMB (inhibits), Apoptosis (inhibits), NFKB (activates)
   STAT3 positively regulates Bclxl [1, 6]. NFKB positively regulates Bclxl [1, 4, 5, 6].
- PDGFR: level 1 if S_7 = 1 and not (S_35 = 1) or S_50 = 1 and not (S_35 = 1); otherwise 0
   inputs: S1P (activates), Apoptosis (inhibits), PDGF (activates)
   S1P positively regulates PDGFR [1, 2, 3]. PDGF positively regulates PDGFR [1, 2, 3]. Apoptosis negatively regulates PDGFR.
- RANTES: level 1 if S_22 = 1 and not (S_35 = 1); otherwise 0
   inputs: NFKB (activates), Apoptosis (inhibits)
   NFKB positively regulates RANTES [1, 2, 3, 4].Apoptosis negatively regulates RANTES.
- FasT: level 1 if S_22 = 1 and not (S_35 = 1); otherwise 0
   inputs: NFKB (activates), Apoptosis (inhibits)
   NFKB positively regulates FasT [1, 2, 3]. Apoptosis negatively regulates FasT.
- FLIP: level 1 if S_22 = 1 and not (S_35 = 1 or S_32 = 1) or S_60 = 1 and S_6 = 1 and not (S_35 = 1 or S_32 = 1); otherwise 0
   inputs: DISC (inhibits), CREB (activates), IFNG (activates), Apoptosis (inhibits), NFKB (activates)
   NFKB positively regulates FLIP [1, 2, 5]. CREB in conjunction with IFNG positively regulates FLIP [1, 3, 4, 5]. DISC negatively regulates FLIP [1, 5]Apoptosis negatively regulates FLIP [1]
- P27: level 1 if S_13 = 1 and not (S_35 = 1); otherwise 0
   inputs: STAT3 (activates), Apoptosis (inhibits)
   STAT3 positively regulates p27 [1, 2, 3].Apoptosis negatively regulates p27.
- PLCG1: level 1 if S_59 = 1 and not (S_35 = 1) or S_44 = 1 and not (S_35 = 1); otherwise 0
   inputs: Apoptosis (inhibits), GRB2 (activates), PDGFR (activates)
   GRB2 positively regulates PLCG1 [1,3]. PDGFR positively regulates PLCG1 [1, 2, 3].Apoptosis negatively regulates PLCG1.
- FYN: level 1 if S_28 = 1 and not (S_35 = 1) or S_56 = 1 and not (S_35 = 1); otherwise 0
   inputs: IL2RB (activates), Apoptosis (inhibits), TCR (activates)
   TCR positively regulates FYN [1, 2, 4]. IL2RB positively regulates FYN [1, 3, 4].Apoptosis negatively regulates FYN.
- IFNGT: level 1 if S_57 = 1 and not (S_35 = 1) or S_5 = 1 and not (S_35 = 1) or S_13 = 1 and not (S_35 = 1); otherwise 0
   inputs: NFAT (activates), STAT3 (activates), Apoptosis (inhibits), TBET (activates)
   STAT3 positively regulates IFNGT [1, 4]. NFAT positively regulates IFNGT [1, 2, 4]. TBET positively regulates IFNGT [1, 3, 4]. Apoptosis negatively regulates IFNGT .
- IL2RAT: level 1 if S_41 = 1 and (S_13 = 1 or S_22 = 1) and not (S_35 = 1); otherwise 0
   inputs: IL2 (activates), STAT3 (activates), NFKB (activates), Apoptosis (inhibits)
   IL2 in conjunction with either STAT3 or NFKB positively regulates IL2RAT [1, 2, 3, 4, 5].Apoptosis negatively regulates IL2RAT.
- IAP: level 1 if S_22 = 1 and not (S_35 = 1 or S_31 = 1); otherwise 0
   inputs: BID (inhibits), Apoptosis (inhibits), NFKB (activates)
   NFKB activates the transcription of IAP [1, 2, 3, 4]. BID negatively regulates IAP [1, 4]. Apoptosis negatively regulates IAP.
- IL2RB: level 1 if S_16 = 1 and (S_41 = 1 or S_15 = 1) and not (S_35 = 1); otherwise 0
   inputs: IL2RBT (activates), IL2 (activates), Apoptosis (inhibits), IL15 (activates)
   Il2RBT in conjunction with either IL15 or IL2 positively regulates IL2RB [1, 2, 3, 4, 5].Apoptosis negatively regulates IL2RB.
- TBET: level 1 if S_57 = 1 and not (S_35 = 1) or S_39 = 1 and not (S_35 = 1); otherwise 0
   inputs: Apoptosis (inhibits), TBET (activates), JAK (activates)
   TBET positively regulates itself [1, 3]. JAK positively regulates TBET [1, 2, 3]. Apoptosis negatively regulates TBET.
- A20: level 1 if S_22 = 1 and not (S_35 = 1); otherwise 0
   inputs: Apoptosis (inhibits), NFKB (activates)
   NFKB positively regulates A20 [1, 2]. Apoptosis negatively regulates A20.
- GRB2: level 1 if S_56 = 1 and not (S_35 = 1) or S_38 = 1 and not (S_35 = 1); otherwise 0
   inputs: IL2RB (activates), Apoptosis (inhibits), ZAP70 (activates)
   ZAP70 positively regulates Grb2 [1, 3]. IL2RB positively regulates Grb2 [1, 2, 3].Apoptosis negatively regulates Grb2.
- CREB: level 1 if S_36 = 1 and S_6 = 1 and not (S_35 = 1); otherwise 0
   inputs: ERK (activates), IFNG (activates), Apoptosis (inhibits)
   ERK positively regulates CREB [1, 3, 4, 5]. IFN positively regulates CREB [1, 2, 5].Apoptosis negatively regulates CREB.